probable transcriptional regulator (PA2010)

Organism: Pseudomonas aeruginosa PAO1
Location: Cytoplasmic
General function: regulation of transcription, DNA-templated
Specific function: DNA binding